# HutC regulon

Organism: Mesorhizobium sp. BNC1
Source: RegPrecise 3
Regulator type: Transcription factor
Regulation mode: repressor
Size: 8 genes in 3 operons
Method: comparative genomics reconstruction; positions are relative to the first gene's start codon

Regulated operons:
Operon hutC
  Site: AATTAGTATAGACATAAT at -169 (score 4.8)
  hutC (Meso_2976): Histidine utilization repressor, GntR family
Operon hutF-hutC
  Site: TACATGTATATACATAAT at -84 (score 5.6)
  hutF (Meso_2987): Formiminoglutamic iminohydrolase (EC 3.5.3.13)
  hutC (Meso_2988): Histidine utilization repressor, GntR family
Operon hutI-hutH-hutG-hutU-hutD
  Site: ATTATGTATATACATGTA at -45 (score 5.6)
  hutI (Meso_2986): Imidazolonepropionase (EC 3.5.2.7)
  hutH (Meso_2985): Histidine ammonia-lyase (EC 4.3.1.3)
  hutG (Meso_2984): N-formylglutamate deformylase (EC 3.5.1.68)
  hutU (Meso_2983): Urocanate hydratase (EC 4.2.1.49)
  hutD (Meso_2982): Conserved hypothetical protein related to histidine degradation

Biological process: Histidine utilization
Effector: cis-Urocanic acid
Regulator family: GntR/Others
Regulator locus tag: Meso_2976, Meso_2988
Regulog: HutC - Rhizobiales
